Schematic overview of initial glucose metabolism in yeast and its connection to activation of the Ras-cAMP-PKA pathway
Fructose-1,6-bisphosphate couples glycolytic flux to activation of Ras. Ken Peeters, et al. Nat Commun. 2017;8:922. PMC5640605, Fig. 1

Schematic overview of initial glucose metabolism in yeast and its connection to activation of the Ras-cAMP-PKA pathway. Extracellular glucose is transported by facilitated diffusion into the cells after which it is phosphorylated by one of the two hexokinases or by glucokinase. The activity of the two hexokinases, but not glucokinase, is feedback-inhibited by Tre6P, the intermediate in trehalose biosynthesis. Glu6P is further converted into Fru6P, Fru1,6bisP, the triose phosphates DHAP and GAP, and the latter is subsequently converted to pyruvate and the fermentation product ethanol. Galactose is taken up by its own carrier, phosphorylated to Gal1P and further converted into Glu6P, where it joins the glucose catabolic pathway, effectively bypassing the hexokinase catalyzed step in glycolysis. The Ras-cAMP-PKA pathway exerts major control over cell proliferation, fermentation rate, stress tolerance and developmental pathways in yeast. As in mammalian cells, cAMP is synthesized by adenylate cyclase (Cyr1) and binds to the Bcy1 regulatory subunits of PKA, causing their dissociation from the catalytic Tpk subunits with activation of the latter as result. Yeast adenylate cyclase is activated by a glucose-sensing G-protein coupled receptor (GPCR) system, composed of the Gpr1 receptor, the Gα protein Gpa2, and its GAP factor Rgs2, similar to activation of adenylate cyclase by GPCR systems in mammalian cells. As opposed to mammalian cells, however, yeast adenylate cyclase is also activated by the Ras1,2 proteins, which are controlled by the Cdc25 (and Sdc25) guanine nucleotide exchange factor (GEF) and the GTPase activating proteins (GAP) Ira1,2. Ras and its regulators are highly conserved between yeast and mammalian cells (the GEF Sos and the GAP NF1, respectively). Although it was known that glucose catabolism in glycolysis is required for glucose activation of the Ras proteins and cAMP synthesis, the molecular connection remained unknown. In the present paper, it is shown that Fru1,6bisP functions as activator of Ras by interacting with Cdc25 and that this connection between glycolysis and Ras is conserved between yeast and mammalian cells

Possible Mus musculus genes, matched automatically to the figure's text: ras, pk, Rgs2
